EC 3.2.1.52: beta-N-acetylhexosaminidase (BRENDA) (part 13 of 23)
Reaction: hydrolysis of terminal non-reducing N-acetyl-D-hexosamine residues in N-acetyl-beta-D-hexosaminides

KM (continued):
- 1 mM for phenyl-N-acetyl-beta-D-glucosaminide; Ovis aries [Woollen 1961]
- 1.03 mM for N-acetylglucosaminyl-beta-1,2-Man (catalytic domain GH20-1, pH 7.5, 37°C); Streptococcus pneumoniae [Jiang 2011]
- 1.04 mM for 4-nitrophenyl 2-acetamido-2-deoxy-beta-D-galactopyranoside (pH 3.0, 20°C); Penicillium oxalicum [Ryslava 2011]
- 1.05 mM for p-nitrophenyl-beta-2-acetamido-2-deoxy-D-galactopyranoside; Cupiennius salei [Mommsen 1980]
- 1.1 mM for 4-methylumbelliferyl N-acetyl-beta-D-glucosaminide (pH 4.0, 60°C); Saccharolobus solfataricus [Ferrara 2014]
- 1.1 mM for p-nitrophenyl-beta-N-acetylglucosaminopyranoside (isoenzyme II); Solanum lycopersicum [Jagadeesh 2006]
- 1.12 mM for 4-nitrophenyl N-acetyl-beta-D-glucosaminide (mutant W443F, pH 7.5, 37°C); Streptococcus pneumoniae [Jiang 2011]
- 1.13 mM for 4-methylumbelliferyl N-acetyl-beta-D-glucosamine (37°C, pH 5.8, mutant enzyme Y278A); Aggregatibacter actinomycetemcomitans [Manuel 2007]
- 1.18 mM for p-nitrophenyl-beta-2-acetamido-2-deoxy-D-glucopyranoside; Ovis aries [Woollen 1961]
- 1.2 mM for p-nitrophenyl-2-acetamido-2-deoxy-beta-D-glucopyranoside; Arabidopsis thaliana [Strasser 2007]
- 1.22 mM for 4-methylumbelliferyl N-acetyl-beta-D-glucosaminide; Oryctolagus cuniculus [Andersson 2006]
- 1.23 mM for 4-methylumbelliferyl-2-acetamido-2-deoxy-beta-D-galactopyranoside; Cupiennius salei [Mommsen 1980]
- 1.24 mM for p-nitrophenyl-beta-2-acetamido-2-deoxy-D-galactopyranoside; Bipolaris sorokiniana [Geimba 1998]
- 1.29 mM for 4-nitrophenyl N-acetyl-beta-D-glucosaminide (mutant W876F, pH 7.5, 37°C); Streptococcus pneumoniae [Jiang 2011]
- 1.3 mM for N-acetylglucosaminyl-beta-1,2-Man (mutant W443A/W876A, pH 7.5, 37°C); Streptococcus pneumoniae [Jiang 2011]
- 1.3 mM for p-nitrophenyl-thio-beta-N-acetyl-D-glucosaminide; Aspergillus niger [Jones 1980]
- 1.31 mM for N-acetylglucosaminyl-beta-1,2-Man (catalytic domain GH20-2, pH 7.5, 37°C); Streptococcus pneumoniae [Jiang 2011]
- 1.34 mM for N-acetylglucosaminyl-beta-1,2-Man (mutant W443A, pH 7.5, 37°C); Streptococcus pneumoniae [Jiang 2011]
- 1.36 mM for 4-nitrophenyl N-acetyl-beta-D-glucosaminide (isoform Am2446, at pH 6.5 and 37°C); Akkermansia muciniphila [Wang 2018]
- 1.4 mM for p-nitrophenyl-beta-2-acetamido-2-deoxy-D-glucopyranoside; Oryctolagus cuniculus [Farooqui 1980]
- 1.5 mM for 4-nitrophenyl N-acetyl-beta-D-glucosaminide (mutant Y482F, pH 7.5, 37°C); Streptococcus pneumoniae [Jiang 2011]
- 1.5 mM for p-nitrophenyl-beta-2-acetamido-2-deoxy-D-galactopyranoside (extract of wild type strain, purified major and minor isozyme); Dictyostelium discoideum [Dimond 1974]
- 1.5 mM for p-nitrophenyl-beta-2-acetamido-2-deoxy-D-glucopyranoside; Dictyostelium discoideum [Dimond 1974]
- 1.51 mM for N-acetylglucosaminyl-beta-1,2-Man (mutant W876A, pH 7.5, 37°C); Streptococcus pneumoniae [Jiang 2011]
- 1.53 mM for p-nitrophenyl-beta-2-acetamido-2-deoxy-D-galactopyranoside (corpus, Hex A and Hex B); Rattus norvegicus [Hall 1992]
- 1.55 mM for p-nitrophenyl-beta-2-acetamido-2-deoxy-D-glucopyranoside (corpus, Hex A and Hex B); Rattus norvegicus [Hall 1992]
- 1.56 mM for 4-nitrophenyl N-acetyl-beta-D-glucosaminide (mutant Y914A, pH 7.5, 37°C); Streptococcus pneumoniae [Jiang 2011]
- 1.6 mM for p-nitrophenyl-beta-N-acetylglucosaminopyranoside (isoenzyme I); Solanum lycopersicum [Jagadeesh 2006]
- 1.65 mM for p-nitrophenyl-N-acetyl-beta-D-glucosaminide; Oryza sativa [Jin 2002]
- 1.7 mM for (N-acetyl-D-glucosamine)2; Vibrio furnissii [Keyhani 1996]
- 1.71 mM for p-nitrophenyl-beta-2-acetamido-2-deoxy-D-galactopyranoside (beta-NAHA-IC); Pisum sativum [Harley 1987]
- 1.73 mM for 3-fluoro-4-nitrophenyl N-acetyl-beta-D-galactosaminide (mutant enzyme D148N, at pH 7.4 and 37°C); Homo sapiens [Alteen 2016]
- 1.732 mM for N-acetyl-beta-D-glucosamine-6-sulfate; Trichinella spiralis [Bruce 2006]
- 1.75 mM for p-nitrophenyl-N-acetyl-beta-D-glucosaminide (isoenzyme II); Capsicum annuum [Jagadeesh 2002]
- 1.8 mM for 4-methylumbelliferyl-2-acetamido-2-deoxy-beta-D-glucopyranoside-6-sulfate; Homo sapiens [Den Tandt 1991]
- 1.8 mM for 4-nitrophenyl N-acetyl-beta-D-glucosaminide (mutant Y482A, pH 7.5, 37°C); Streptococcus pneumoniae [Jiang 2011]
- 1.8 mM for p-nitrophenyl-beta-2-acetamido-2-deoxy-D-glucopyranoside; Sus scrofa [Garcia-Alonso 1990]
- 1.875 mM for chitobiose (mutant W490A, pH 7.0, 25°C); Ostrinia furnacalis [Liu 2011]
- 1.92 mM for p-nitrophenyl-beta-2-acetamido-2-deoxy-D-glucopyranoside; Halocynthia roretzi [Uda 1983]
- 1.96 mM for p-nitrophenyl-beta-2-acetamido-2-deoxy-D-glucopyranoside (form A, pH 3.55); Bos taurus [Verpoorte 1972]
- 101.1 mM for 4-nitrophenyl N-acetyl-beta-D-glucosamine (37°C, pH 5.8, mutant enzyme Y187A); Aggregatibacter actinomycetemcomitans [Manuel 2007]
- 11.1 mM for 4-nitrophenyl beta-N-acetyl-D-galactosaminide; Aeromonas hydrophila [Lan 2008]
- 12 mM for p-nitrophenyl 2-acetamido-2-deoxy-4-O-sulfo-beta-D-glucopyranoside; Aspergillus oryzae [Loft 2009]
- 14.5 mM for 4-nitrophenyl N-acetyl-beta-D-glucosamine (37°C, pH 5.8, mutant enzyme R27A); Aggregatibacter actinomycetemcomitans [Manuel 2007]
- 18.8 mM for p-nitrophenyl-beta-2-acetamido-2-deoxy-D-glucopyranoside; Leishmania major [Schlein 1991]
- 19.4 mM for 4-nitrophenyl N-acetyl-beta-D-glucosamine (37°C, pH 5.8, mutant enzyme D183N); Aggregatibacter actinomycetemcomitans [Manuel 2007]
- 2 mM for p-nitrophenyl-beta-2-acetamido-2-deoxy-D-glucopyranoside; Sclerotinia fructigena [Reyes 1973]
- 2.2 mM for p-nitrophenyl-2-acetamido-2-deoxy-beta-D-glucopyranoside; Arabidopsis thaliana [Strasser 2007]
- 2.3 mM for p-nitrophenyl-beta-2-acetamido-2-deoxy-D-galactopyranoside; Phycomyces blakesleeanus [Cohen 1986]
- 2.38 mM for p-nitrophenyl-beta-2-acetamido-2-deoxy-D-glucopyranoside (form B, pH 3.55); Bos taurus [Verpoorte 1972]
- 2.47 mM for 4-nitrophenyl N-acetyl-beta-D-glucosaminide (at pH 6.0 and 37°C); Stackebrandtia nassauensis [Wang 2019]
- 2.56 mM for 4-nitrophenyl N-acetyl-beta-D-glucosamine (pH 6.0, 37°C); Lactococcus lactis [Nguyen 2012]
- 2.58 mM for glycopeptide monomer; Escherichia coli [Yem 1976]
- 27 mM for 4-methylumbelliferyl-N-acetyl-beta-D-glucosaminide; Gallus gallus [Moon 2002]
- 27 mM for pyridylamino-glycoside B; Trichoderma harzianum [Koga 1991]
- 3 mM for p-nitrophenyl-N-acetyl-beta-D-glucosaminide (isoenzyme I); Capsicum annuum [Jagadeesh 2002]
- 3.21 mM for 4-nitrophenyl beta-N-acetyl-D-galactosaminide; Trichoderma harzianum [Nieder 2004]
- 3.29 mM for 4-nitrophenyl N-acetyl-beta-D-galactosaminide (at pH 6.0 and 37°C); Stackebrandtia nassauensis [Wang 2019]
- 3.44 mM for 4-nitrophenyl beta-N-acetyl-D-galactosaminide (in presence of 200 mM heptakis-(2,6-di-O-methyl)-beta-cyclodextrin); Trichoderma harzianum [Nieder 2004]
- 3.5 mM for (N-acetyl-D-glucosamine)6; Vibrio furnissii [Keyhani 1996]
- 3.7 mM for (N-acetyl-D-glucosamine)5; Vibrio furnissii [Keyhani 1996]
- 3.7 mM for 4-nitrophenyl N-acetyl-beta-D-glucosamine (37°C, pH 5.8, mutant enzyme E184Q); Aggregatibacter actinomycetemcomitans [Manuel 2007]
- 3.8 mM for 4-methylcoumar-7-yl-beta-N-fluoroacetyl-D-glucosamine; Homo sapiens [Macauley 2005]
- 30 mM for pyridylamino-glycoside C; Trichoderma harzianum [Koga 1991]
- 35.9 mM for 4-nitrophenyl N-acetyl-beta-D-glucosamine (37°C, pH 5.8, mutant enzyme Y278A); Aggregatibacter actinomycetemcomitans [Manuel 2007]
- 4.1 mM for (N-acetyl-beta-D-glucosamine)2; Geobacillus stearothermophilus [Sakai 1994]
- 4.15 mM for 4-nitrophenyl beta-N-acetyl-D-glucosaminide (pH 4.0, 60°C); Saccharolobus solfataricus [Ferrara 2014]
- 4.15 mM for 4-nitrophenyl N-acetyl-beta-D-glucosaminide (pH 4.0, 60°C); Saccharolobus solfataricus [Ferrara 2014]
- 440 mM for pyridylamino-glycoside A; Trichoderma harzianum [Koga 1991]
- 46.2 mM for 4-nitrophenyl N-acetyl-beta-D-glucosamine (37°C, pH 5.8, wild-type enzyme); Aggregatibacter actinomycetemcomitans [Manuel 2007]
- 5.67 mM for 4-methylumbelliferyl beta-N-acetylglucosaminide (R162H); Streptomyces sp. [Mark 1998]
- 6.5 mM for 4-nitrophenyl N-acetyl-beta-D-glucosamine (37°C, pH 5.8, mutant enzyme E332Q); Aggregatibacter actinomycetemcomitans [Manuel 2007]
- 7.8 mM for p-nitrophenyl-beta-2-acetamido-2-deoxy-D-galactopyranoside (extract of mutant strains); Dictyostelium discoideum [Dimond 1974]
- 76.2 mM for 4-nitrophenyl N-acetyl-beta-D-glucosamine (37°C, pH 5.8, mutant enzyme R27K); Aggregatibacter actinomycetemcomitans [Manuel 2007]
- 8 mM for (N-acetyl-beta-D-glucosamine)3; Geobacillus stearothermophilus [Sakai 1994]
- 8.57 mM for 4-nitrophenyl-N-acetyl-beta-D-glucosaminide; Aeromonas hydrophila [Lan 2008]

kcat:
- 0.000083 s-1 for 4-nitrophenyl N-acetyl-beta-D-glucosamine (37°C, pH 5.8, mutant enzyme E332Q); Aggregatibacter actinomycetemcomitans [Manuel 2007]
- 0.00033 s-1 for 4-nitrophenyl N-acetyl-beta-D-glucosamine (37°C, pH 5.8, mutant enzyme D183N); Aggregatibacter actinomycetemcomitans [Manuel 2007]
- 0.00038 s-1 for 4-nitrophenyl N-acetyl-beta-D-glucosamine (37°C, pH 5.8, mutant enzyme R27A); Aggregatibacter actinomycetemcomitans [Manuel 2007]
- 0.0005 s-1 for GlcNAcbeta(1-2)Manalpha(1-6)[GlcNAcbeta(1-2)Manalpha(1-3)]Manbeta(1-4)GlcNAcbeta(1-4)GlcNAc-2-pyridylaminoside (product MGn-2-aminopyridine); Spodoptera frugiperda [Tomiya 2006]
- 0.0007 s-1 for GlcNAcbeta(1-2)Manalpha(1-6)[Manalpha(1-3)]Manbeta(1-4)GlcNAcbeta(1-4)GlcNAc-2-pyridylaminoside; Spodoptera frugiperda [Tomiya 2006]
- 0.00083 s-1 for 4-nitrophenyl N-acetyl-beta-D-glucosamine (37°C, pH 5.8, mutant enzyme R27K); Aggregatibacter actinomycetemcomitans [Manuel 2007]
- 0.0012 s-1 for Manalpha(1-6)[Manalpha(1-3)]Manalpha(1-6)[GlcNAcbeta(1-2)Manalpha(1-3)]Manbeta(1-4)GlcNAcbeta(1-4)GlcNAc-2-pyridylaminoside; Spodoptera frugiperda [Tomiya 2006]
- 0.00122 s-1 for 4-nitrophenyl N-acetyl-beta-D-glucosamine (37°C, pH 5.8, mutant enzyme E184Q); Aggregatibacter actinomycetemcomitans [Manuel 2007]
- 0.0015 s-1 for 4-methylumbelliferyl N-acetyl-beta-D-glucosamine (37°C, pH 5.8, mutant enzyme Y278A); Aggregatibacter actinomycetemcomitans [Manuel 2007]
- 0.0016 s-1 for Manalpha(1-6)[GlcNAcbeta(1-2)Manalpha(1-3)]Manbeta(1-4)GlcNAcbeta(1-4)GlcNAc-2-pyridylaminoside; Spodoptera frugiperda [Tomiya 2006]
- 0.0025 s-1 for GlcNAcbeta(1-2)Manalpha(1-6)[GlcNAcbeta(1-2)Manalpha(1-3)]Manbeta(1-4)GlcNAcbeta(1-4)GlcNAc-2-pyridylaminoside (product GnM-2-aminopyridine); Spodoptera frugiperda [Tomiya 2006]
- 0.00417 s-1 for 4-nitrophenyl N-acetyl-beta-D-glucosamine (37°C, pH 5.8, mutant enzyme Y278A); Aggregatibacter actinomycetemcomitans [Manuel 2007]
- 0.0048 s-1 for 3-fluoro-4-nitrophenyl N-acetyl-beta-D-galactosaminide (mutant enzyme D148N, at pH 7.4 and 37°C); Homo sapiens [Alteen 2016]
- 0.00717 s-1 for 4-methylumbelliferyl N-acetyl-beta-D-glucosamine (37°C, pH 5.8, mutant enzyme Y187A); Aggregatibacter actinomycetemcomitans [Manuel 2007]
- 0.0077 s-1 for 3-fluoro-4-nitrophenyl N-acetyl-beta-D-galactosaminide (mutant enzyme D148A, at pH 7.4 and 37°C); Homo sapiens [Alteen 2016]
- 0.0087 s-1 for N-acetylglucosaminyl-beta-1,2-Man (mutant W443A, pH 7.5, 37°C); Streptococcus pneumoniae [Jiang 2011]
- 0.009 s-1 for N-acetylglucosaminyl-beta-1,2-Man (mutant W876A, pH 7.5, 37°C); Streptococcus pneumoniae [Jiang 2011]
- 0.01 s-1 for N-acetylglucosaminyl-beta-1,2-Man (mutant W443A/W876A, pH 7.5, 37°C); Streptococcus pneumoniae [Jiang 2011]
- 0.015 s-1 for 4-nitrophenyl N-acetyl-beta-D-glucosaminide (mutant W443A, pH 7.5, 37°C); Streptococcus pneumoniae [Jiang 2011]
- 0.0167 s-1 for p-nitrophenyl-beta-2-acetamido-2-deoxy-D-glucopyranoside (in D2O, pD 7.0); Aspergillus niger [Jones 1980]
- 0.0212 s-1 for p-nitrophenyl-beta-2-acetamido-2-deoxy-D-glucopyranoside (in D2O, pD 4.6); Aspergillus niger [Jones 1980]
- 0.0235 s-1 for 4-methylumbelliferyl N-acetyl-beta-D-glucosamine (37°C, pH 5.8, wild-type enzyme); Aggregatibacter actinomycetemcomitans [Manuel 2007]
- 0.025 s-1 for N-acetylglucosaminyl-beta-1,2-Man (catalytic domain GH20-1, pH 7.5, 37°C); Streptococcus pneumoniae [Jiang 2011]
- 0.033 s-1 for 4-nitrophenyl N-acetyl-beta-D-glucosaminide (mutant Y914A, pH 7.5, 37°C); Streptococcus pneumoniae [Jiang 2011]
- 0.04 s-1 for 4-nitrophenyl N-acetyl-beta-D-glucosaminide (mutant W443A/W876A, pH 7.5, 37°C); Streptococcus pneumoniae [Jiang 2011]
- 0.042 s-1 for 4-nitrophenyl 2-deoxy-2-trifluoroacetamido-beta-D-galactopyranoside (wild type enzyme, at pH 7.4 and 37°C); Homo sapiens [Alteen 2016]
- 0.0515 s-1 for 4-nitrophenyl N-acetyl-beta-D-galactosaminide (mutant enzyme H92A, at pH 7.4 and 37°C); Homo sapiens [Alteen 2016]
- 0.06 s-1 for 4-nitrophenyl N-acetyl-beta-D-glucosamine (37°C, pH 5.8, mutant enzyme Y187A); Aggregatibacter actinomycetemcomitans [Manuel 2007]
- 0.1 s-1 for N-acetylglucosaminyl-beta-1,2-Man (catalytic domain GH20-2, pH 7.5, 37°C); Streptococcus pneumoniae [Jiang 2011]
- 0.11 s-1 for 4-nitrophenyl N-acetyl-beta-D-glucosaminide (mutant W443F, pH 7.5, 37°C); Streptococcus pneumoniae [Jiang 2011]
- 0.163 s-1 for p-nitrophenyl-beta-2-acetamido-2-deoxy-D-galactopyranoside (caput, Hex B); Rattus norvegicus [Hall 1992]
- 0.18 s-1 for 4-nitrophenyl beta-N-acetyl-D-glucosaminide (50 mM sodium phosphate buffer (pH 7.08) at 25 °C); Cellulomonas fimi [Mayer 2006]
- 0.208 s-1 for p-nitrophenyl-beta-2-acetamido-2-deoxy-D-galactopyranoside (caput, Hex A); Rattus norvegicus [Hall 1992]
- 0.27 s-1 for 4-nitrophenyl 2-deoxy-2-difluoroacetamido-beta-D-galactopyranoside (wild type enzyme, at pH 7.4 and 37°C); Homo sapiens [Alteen 2016]
- 0.31 s-1 for 4-methylumbelliferyl N-acetyl-beta-D-glucosaminide (mutant H433A, pH 7.0, 25°C); Ostrinia furnacalis [Liu 2011]
- 0.4 s-1 for 4-nitrophenyl N-acetyl-beta-D-glucosaminide (mutant E361A, pH 7.5, 37°C); Streptococcus pneumoniae [Jiang 2011]
- 0.408 s-1 for p-nitrophenyl-beta-2-acetamido-2-deoxy-D-glucopyranoside (caput, Hex B); Rattus norvegicus [Hall 1992]
- 0.45 s-1 for p-nitrophenyl-beta-2-acetamido-2-deoxy-D-glucopyranoside (caput, Hex A); Rattus norvegicus [Hall 1992]
- 0.46 s-1 for 4-nitrophenyl N-acetyl-beta-D-glucosaminide (mutant Y482A, pH 7.5, 37°C); Streptococcus pneumoniae [Jiang 2011]
- 0.46 s-1 for N-acetylglucosaminyl-beta-1,2-Man (construct of StrH covering GH20-1, the linker and GH20-2, pH 7.5, 37°C); Streptococcus pneumoniae [Jiang 2011]
- 0.47 s-1 for 4-methylumbelliferyl N-acetyl-beta-D-glucosaminide (mutant W448A, pH 7.0, 25°C); Ostrinia furnacalis [Liu 2011]
- 0.51 s-1 for 4-nitrophenyl N-acetyl-beta-D-glucosaminide (mutant W876A, pH 7.5, 37°C); Streptococcus pneumoniae [Jiang 2011]
- 0.51 s-1 for 4-nitrophenyl N-acetyl-beta-D-glucosaminide (wild type enzyme, at pH 7.4 and 37°C); Homo sapiens [Alteen 2016]
- 0.57 s-1 for 4-methylumbelliferyl N-acetyl-beta-D-glucosaminide (mutant W448F, pH 7.0, 25°C); Ostrinia furnacalis [Liu 2011]
- 0.6016 s-1 for 4-nitrophenyl N-acetyl-beta-D-galactosaminide (mutant enzyme E149A, at pH 7.4 and 37°C); Homo sapiens [Alteen 2016]
- 0.61 s-1 for 4-nitrophenyl-2-(acetamino)-2-deoxy-beta-D-glucopyranoside; Palythoa caribaeorum [Souza 2008]
- 0.66 s-1 for 4-nitrophenyl N-acetyl-beta-D-glucosaminide (mutant Y482F, pH 7.5, 37°C); Streptococcus pneumoniae [Jiang 2011]
- 0.71 s-1 for 4-nitrophenyl N-acetyl-beta-D-galactosaminide (at pH 6.0 and 37°C); Stackebrandtia nassauensis [Wang 2019]
- 0.92 s-1 for 4-nitrophenyl N-acetyl-beta-D-glucosaminide (at pH 6.0 and 37°C); Stackebrandtia nassauensis [Wang 2019]
- 0.927 s-1 for 4-nitrophenyl N-acetyl-beta-D-glucosamine (37°C, pH 5.8, wild-type enzyme); Aggregatibacter actinomycetemcomitans [Manuel 2007]
- 0.98 s-1 for 4-nitrophenyl N-acetyl-beta-D-glucosaminide (mutant W876F, pH 7.5, 37°C); Streptococcus pneumoniae [Jiang 2011]
- 1.12 s-1 for p-nitrophenyl-beta-2-acetamido-2-deoxy-D-galactopyranoside (caudal, Hex B); Rattus norvegicus [Hall 1992]
- 1.24 s-1 for p-nitrophenyl-beta-2-acetamido-2-deoxy-D-galactopyranoside (caudal, Hex A); Rattus norvegicus [Hall 1992]
- 1.3 s-1 for 4-nitrophenyl N-acetyl-beta-D-glucosaminide (catalytic domain GH20-1, pH 7.5, 37°C); Streptococcus pneumoniae [Jiang 2011]
- 1.32 s-1 for 4-nitrophenyl N-acetyl-beta-D-galactosaminide (wild type enzyme, at pH 7.4 and 37°C); Homo sapiens [Alteen 2016]
- 1.38 s-1 for p-nitrophenyl-beta-2-acetamido-2-deoxy-D-galactopyranoside (corpus, Hex B); Rattus norvegicus [Hall 1992]
- 1.4 s-1 for 4-nitrophenyl N-acetyl-beta-D-glucosaminide (construct of StrH covering GH20-1, and the linker, pH 7.5, 37°C); Streptococcus pneumoniae [Jiang 2011]
- 1.4883 s-1 for 4-nitrophenyl N-acetyl-beta-D-galactosaminide (mutant enzyme E149Q, at pH 7.4 and 37°C); Homo sapiens [Alteen 2016]
- 1.54 s-1 for 3-fluoro-4-nitrophenyl N-acetyl-beta-D-glucosaminide (wild type enzyme, at pH 7.4 and 37°C); Homo sapiens [Alteen 2016]
- 1.58 s-1 for p-nitrophenyl-beta-2-acetamido-2-deoxy-D-galactopyranoside (corpus, Hex A); Rattus norvegicus [Hall 1992]
- 1.63 s-1 for p-nitrophenyl-beta-2-acetamido-2-deoxy-D-glucopyranoside (caudal, Hex B); Rattus norvegicus [Hall 1992]
- 1.93 s-1 for p-nitrophenyl-beta-2-acetamido-2-deoxy-D-glucopyranoside (caudal, Hex A); Rattus norvegicus [Hall 1992]
- 1010 s-1 for (N-acetyl-beta-D-glucosamine)2; Bombyx mori [Koga 1986]
- 11 s-1 for 4-nitrophenyl N-acetyl-beta-D-glucosaminide (construct of StrH covering GH20-1, the linker and GH20-2, pH 7.5, 37°C); Streptococcus pneumoniae [Jiang 2011]
- 11.6 s-1 for 4-nitrophenyl N-acetyl-beta-D-glucosaminide (at pH 8.0 and 25°C); uncultured Bacteroidetes bacterium [Jamek 2018]
- 110 s-1 for (N-acetyl-beta-D-glucosamine)4 (Ex 1); Bombyx mori [Koga 1987]
- 110 s-1 for p-nitrophenyl-beta-2-acetamido-2-deoxy-D-galactopyranoside; Aspergillus niger [Jones 1980]
- 1150 s-1 for p-nitrophenyl-beta-2-acetamido-2-deoxy-D-galactopyranoside; Bombyx mori [Koga 1986]
- 129 s-1 for (N-acetyl-beta-D-glucosamine)4; Bombyx mori [Koga 1986]
- 129 s-1 for 4-nitrophenyl beta-N-acetyl-D-galactosaminide (50 mM sodium phosphate buffer (pH 7.08) at 25 °C); Cellulomonas fimi [Mayer 2006]
- 130 s-1 for (N-acetyl-beta-D-glucosamine)3 (Ex 1); Bombyx mori [Koga 1987]
- 14.7 s-1 for (N-acetyl-beta-D-glucosamine)5; Penaeus japonicus [Koga 1996]
- 146.7 s-1 for 4-nitrophenyl tri-N-acetyl-beta-D-chitotriose (pH 7.5, 70°C, recombinant enzyme); Thermotoga maritima MSB8 [Choi 2009]
- 147.2 s-1 for 4-nitrophenyl tri-N-acetyl-beta-D-chitotriose (pH 7.5, 70°C, recombinant enzyme); Thermotoga neapolitana [Choi 2009]
- 168 s-1 for 4-methylumbelliferyl N-acetyl-beta-D-glucosaminide (mutant W490A, pH 7.0, 25°C); Ostrinia furnacalis [Liu 2011]
- 187 s-1 for p-nitrophenyl-beta-2-acetamido-2-deoxy-D-glucopyranoside; Aspergillus niger [Jones 1980]
- 189 s-1 for 4-methylumbelliferyl N-acetyl-beta-D-glucosaminide (mutant V327G, pH 7.0, 25°C); Ostrinia furnacalis [Liu 2011]
- 19.2 s-1 for 4-nitrophenyl beta-N-acetyl-D-glucosaminide (pH 4.0, 60°C); Saccharolobus solfataricus [Ferrara 2014]
- 19.2 s-1 for 4-nitrophenyl N-acetyl-beta-D-glucosaminide (pH 4.0, 60°C); Saccharolobus solfataricus [Ferrara 2014]
- 19.4 s-1 for 4-nitrophenyl N-acetyl-beta-D-glucosaminide (at pH 8.0 and 25°C); uncultured Actinomycetales bacterium [Jamek 2018]
- 199 s-1 for 4-nitrophenyl di-N-acetyl-beta-D-chitobiose (pH 7.5, 70°C, recombinant enzyme); Thermotoga maritima MSB8 [Choi 2009]
- 2.03 s-1 for 3-fluoro-4-nitrophenyl N-acetyl-beta-D-galactosaminide (wild type enzyme, at pH 7.4 and 37°C); Homo sapiens [Alteen 2016]
- 2.08 s-1 for p-nitrophenyl-beta-2-acetamido-2-deoxy-D-glucopyranoside (corpus, Hex B); Rattus norvegicus [Hall 1992]
- 2.6 s-1 for 4-nitrophenyl 2-deoxy-2-fluoroacetamido-beta-D-galactopyranoside (wild type enzyme, at pH 7.4 and 37°C); Homo sapiens [Alteen 2016]
- 2.66 s-1 for p-nitrophenyl-beta-2-acetamido-2-deoxy-D-glucopyranoside (corpus, Hex A); Rattus norvegicus [Hall 1992]
- 2.8 s-1 for p-nitrophenyl-beta-2-acetamido-2-deoxy-D-galactopyranoside; Cupiennius salei [Mommsen 1980]
- 2.83 s-1 for p-nitrophenyl-thio-beta-N-acetyl-D-glucosaminide; Aspergillus niger [Jones 1980]
- 2.9333 s-1 for 3-fluoro-4-nitrophenyl N-acetyl-beta-D-galactosaminide (mutant enzyme E149A, at pH 7.4 and 37°C); Homo sapiens [Alteen 2016]
- 209 s-1 for (N-acetyl-beta-D-glucosamine)3; Bombyx mori [Koga 1986]
- 220.8 s-1 for 4-nitrophenyl di-N-acetyl-beta-D-chitobiose (pH 7.5, 70°C, recombinant enzyme); Thermotoga neapolitana [Choi 2009]
- 246.2 s-1 for 4-nitrophenyl N-acetyl-beta-D-glucosamine (pH 7.5, 70°C, recombinant enzyme); Thermotoga maritima MSB8 [Choi 2009]
- 26.7 s-1 for 4-nitrophenyl N-acetyl-beta-D-glucosamine (pH 6.0, 37°C); Lactococcus lactis [Nguyen 2012]
- 273.4 s-1 for 4-nitrophenyl N-acetyl-beta-D-glucosamine (pH 7.5, 70°C, recombinant enzyme); Thermotoga neapolitana [Choi 2009]
- 28.5 s-1 for N,N-diacetylchitobiose; Cupiennius salei [Mommsen 1980]
- 29 s-1 for (N-acetyl-beta-D-glucosamine)6 (Ex 2); Bombyx mori [Koga 1987]
- 298 s-1 for (N-acetyl-beta-D-glucosamine)2; Penaeus japonicus [Koga 1996]
- 30.1 s-1 for (N-acetyl-beta-D-glucosamine)4; Penaeus japonicus [Koga 1996]
- 30.2 s-1 for p-nitrophenyl-beta-2-acetamido-2-deoxy-D-glucopyranoside; Cupiennius salei [Mommsen 1980]
- 320 s-1 for p-nitrophenyl-beta-2-acetamido-2-deoxy-D-galactopyranoside (Ex 2); Bombyx mori [Koga 1987]
- 337 s-1 for chitobiose (mutant V327G, pH 7.0, 25°C); Ostrinia furnacalis [Liu 2011]
- 347 s-1 for 4-nitrophenyl 2-acetamido-2-deoxy-beta-D-glucopyranoside (pH 3.0, 20°C); Penicillium oxalicum [Ryslava 2011]
- 349 s-1 for 4-methylumbelliferyl N-acetyl-beta-D-glucosaminide (mutant E328Q, pH 7.0, 25°C); Ostrinia furnacalis [Liu 2011]
- 35.3 s-1 for 4-nitrophenyl N-acetyl-beta-D-glucosaminide (wild type enzyme, at pH 5.0 and 25°C); Aspergillus versicolor [Bojarova 2019]
- 356 s-1 for 4-methylumbelliferyl N-acetyl-beta-D-glucosaminide (mutant E328A, pH 7.0, 25°C); Ostrinia furnacalis [Liu 2011]
- 38.3 s-1 for 2,4-dinitrophenyl-N-acetyl-beta-D-glucosaminide; Aspergillus niger [Jones 1980]
- 4.7 s-1 for 4-nitrophenyl N-acetyl-beta-D-glucosaminide (mutant Y914F, pH 7.5, 37°C); Streptococcus pneumoniae [Jiang 2011]
- 4.8 s-1 for 4-nitrophenyl N-acetyl-beta-D-glucosaminide (catalytic domain GH20-2, pH 7.5, 37°C); Streptococcus pneumoniae [Jiang 2011]
- 4.9 s-1 for 4-nitrophenyl N-acetyl-beta-D-glucosaminide (construct of StrH covering the linker and GH20-2, pH 7.5, 37°C); Streptococcus pneumoniae [Jiang 2011]
- 42 s-1 for (N-acetyl-beta-D-glucosamine)4 (Ex 2); Bombyx mori [Koga 1987]
- 43 s-1 for 4-methylumbelliferyl N-acetyl-beta-D-glucosamine (pH 3.0, 20°C); Penicillium oxalicum [Ryslava 2011]
- 434.7 s-1 for 4-methylumbelliferyl N-acetyl-beta-D-glucosaminide (wild-type, pH 7.0, 25°C); Ostrinia furnacalis [Liu 2011]
- 450 s-1 for chitobiose (mutant W490A, pH 7.0, 25°C); Ostrinia furnacalis [Liu 2011]
- 482 s-1 for 4-nitrophenyl-beta-N-acetyl-D-glucosaminide (50 mM sodium phosphate buffer (pH 7.08) at 25 °C); Cellulomonas fimi [Mayer 2006]
- 5.1 s-1 for 4-nitrophenyl N-acetyl-beta-D-glucosaminide (mutant C469Y, pH 7.5, 37°C); Streptococcus pneumoniae [Jiang 2011]
- 5.4 s-1 for 4-methylumbelliferyl N-acetyl-beta-D-glucosaminide (pH 4.0, 60°C); Saccharolobus solfataricus [Ferrara 2014]
- 507 s-1 for chitobiose (wild-type, pH 7.0, 25°C); Ostrinia furnacalis [Liu 2011]
- 51.9 s-1 for (N-acetyl-beta-D-glucosamine)6; Bombyx mori [Koga 1986]
- 55 s-1 for (N-acetyl-beta-D-glucosamine)6 (Ex 1); Bombyx mori [Koga 1987]
- 57 s-1 for (N-acetyl-beta-D-glucosamine)5 (Ex 1); Bombyx mori [Koga 1987]
- 570 s-1 for p-nitrophenyl-beta-2-acetamido-2-deoxy-D-galactopyranoside (Ex 1); Bombyx mori [Koga 1987]
- 580 s-1 for (N-acetyl-beta-D-glucosamine)2 (Ex 2); Bombyx mori [Koga 1987]
- 598 s-1 for p-nitrophenyl-beta-2-acetamido-2-deoxy-D-glucopyranoside; Penaeus japonicus [Koga 1996]
- 6.08 s-1 for 4-nitrophenyl N-acetyl-beta-D-glucosamine (37°C, pH 5.8, wild-type enzyme); Aggregatibacter actinomycetemcomitans [Manuel 2007]
- 620 s-1 for (N-acetyl-beta-D-glucosamine)2 (Ex 1); Bombyx mori [Koga 1987]
- 708 s-1 for 4-nitrophenyl-beta-N-acetyl-D-glucosaminide; Ostrinia furnacalis [Yang 2008]
- 720 s-1 for p-nitrophenyl-beta-2-acetamido-2-deoxy-D-glucopyranoside (Ex 2); Bombyx mori [Koga 1987]
- 723 s-1 for 4-nitrophenyl 2-acetamido-2-deoxy-beta-D-galactopyranoside (pH 3.0, 20°C); Penicillium oxalicum [Ryslava 2011]
- 75.6 s-1 for (N-acetyl-beta-D-glucosamine)5; Bombyx mori [Koga 1986]
- 7500 s-1 for p-nitrophenyl-N-acetyl-beta-D-glalactosamine; Oryza sativa [Jin 2002]
- 76 s-1 for (N-acetyl-beta-D-glucosamine)5 (Ex 2); Bombyx mori [Koga 1987]
- 766 s-1 for 4-nitrophenyl beta-N-acetyl-D-galactosaminide; Ostrinia furnacalis [Yang 2008]
- 79830 s-1 for p-nitrophenyl-N-acetyl-beta-D-glucosaminide; Oryza sativa [Jin 2002]
- 8.13 s-1 for 4-nitrophenyl N-acetyl-beta-D-glucosaminide (recombinant enzyme, at pH 5.0 and 25°C); Aspergillus versicolor [Bojarova 2019]
- 8.3 s-1 for (N-acetyl-beta-D-glucosamine)6; Penaeus japonicus [Koga 1996]
- 8.8 s-1 for 4-methylumbelliferyl beta-D-glucopyranoside (pH 4.0, 60°C); Saccharolobus solfataricus [Ferrara 2014]
- 82 s-1 for (N-acetyl-beta-D-glucosamine)3 (Ex 2); Bombyx mori [Koga 1987]
- 820 s-1 for p-nitrophenyl-beta-2-acetamido-2-deoxy-D-glucopyranoside; Bombyx mori [Koga 1986]
- 890 s-1 for p-nitrophenyl-beta-2-acetamido-2-deoxy-D-glucopyranoside (Ex 1); Bombyx mori [Koga 1987]
- 9.15 s-1 for 4-nitrophenyl beta-D-glucopyranoside (pH 4.0, 60°C); Saccharolobus solfataricus [Ferrara 2014]
- 934 s-1 for GlcNAcbeta(1-4)GlcNAc; Ostrinia furnacalis [Yang 2008]
- 96.4 s-1 for (N-acetyl-beta-D-glucosamine)3; Penaeus japonicus [Koga 1996]

References:
[Mommsen 1980] Mommsen, T.P. Chitinase and beta-N-acetylglucosaminidase from the digestive fluid of the spider, Cupiennius salei (1980), Biochim. Biophys. Acta, 612, 361-372.
[Schlein 1991] Schlein, Y.; Jacobosn, R.L.; Shlomai, J. Chitinase secreted by Leishmania in the sandfly vector (1991), Proc. R. Soc. Lond. B Biol. Sci., 245, 121-126.
[Harley 1987] Harley, S.M.; Beevers, L. Isozymes of beta-N-acetylhexosaminidase from pea seeds (Pisum sativum L.) (1987), Plant Physiol., 85, 1118-1122.
[Uda 1983] Uda, Y.; Itoh, T. Purification and characterization of beta-N-acetylhexosaminidase from the ascidian, Halocynthia roretzi (1983), J. Biochem., 93, 847-855.
[Farooqui 1980] Farooqui, A.A.; Srivastava, P.N. Isolation of beta-N-acetylhexosaminidase from rabbit semen and its role in fertilization (1980), Biochem. J., 191, 827-834.
[Koga 1991] Koga, K.; Iwamoto, Y.; Sakamoto, H.; Hatano, K.; Sano, M.; Kato, I. Purification and characterization of beta-N-acetylhexosaminidase from Trichoderma harzianum (1991), Agric. Biol. Chem., 55, 2817-2823.
[Mark 1998] Mark, B.L.; Wasney, G.A.; Salo, T.J.S.; Khan, A.M.; Cao, Z.; Robbins, P.W.; James, M.N.G.; Triggs-Raine, B.L. Structural and functional characterization of Streptomyces plicatus beta-N-acetylhexosaminidase by comparative molecular modeling and site-directed mutagenesis (1998), J. Biol. Chem., 273, 19618-19624.
[Keyhani 1996] Keyhani, N.O.; Roseman, S. The chitin catabolic cascade in the marine bacterium Vibrio furnissii: Molecular cloning, isolation, and characterization of a periplasmic beta-N-acetylhexosaminidase (1996), J. Biol. Chem., 271, 33425-33432.
[Garcia-Alonso 1990] Garcia-Alonso, J.; Reglero, A.; Cabezas, J.A. Purification and properties of beta-N-acetylhexosaminidase A from pig brain (1990), Int. J. Biochem., 22, 645-651.
[Hall 1992] Hall, J.C.; Kochins, J.G.; Perez, F.M. Purification and characterization of N-acetyl-beta-D-hexosaminidase in different anatomical regions of the adult rat epididymis (1992), Biochem. Int., 28, 613-620.
[Geimba 1998] Geimba, M.P.; Riffel, A.; Brandelli, A. Purification and characterization of beta-N-acetylhexosaminidase from the phytopathogenic fungus Bipolaris sorokiniana (1998), J. Appl. Microbiol., 85, 708-714.
[Sakai 1994] Sakai, K.; Narihara, M.; Kasama, Y.; Wakayama, M.; Moriguchi, M. Purification and characterization of thermostable beta-N-acetylhexosaminidase of Bacillus stearothermophilus CH-4 isolated from chitin-containing compost (1994), Appl. Environ. Microbiol., 60, 2911-2915.
[Koga 1996] Koga, D.; Hoshika, H.; Matsushita, M.; Tanaka, A.; Ide, A.; Kono, M. Purification and characterization of beta-N-acetylhexosaminidase from the liver of a prawn, Penaeus japonicus (1996), Biosci. Biotechnol. Biochem., 60, 194-199.
[Den Tandt 1991] Den Tandt, W.R.; Scharpe, S. Characteristics of hexosaminidase A in homogenates of white blood cells using methylumbelliferyl-N-acetyl-beta-D-glucosaminide-6-sulphate as substrate (1991), Clin. Chim. Acta, 199, 231-236.
[Koga 1987] Koga, D.; Shimazaki, C.; Yamamoto, K.; Inoue, K.; Kimura, S.; Ide, A. beta-N-Acetyl-D-glucosaminidases from integument of the silkworm, Bombyx mori: Comparative biochemistry with the pupal alimentary canal enzyme (1987), Agric. Biol. Chem., 51, 1679-1681.
[Koga 1986] Koga, D.; Nakashima, M.; Matsukara, T.; Kimura, S.; Ide, A. Purification and properties of beta-N-acetyl-D-glucosaminidase from alimentary canal of the silkworm, Bombyx mori (1986), Agric. Biol. Chem., 50, 2357-2368.
[Cohen 1986] Cohen, R.J. beta-N-Acetylglucosaminidase from Phycomyces blakesleeanus (1986), Plant Sci., 43, 93-101.
[Jones 1980] Jones, C.S.; Kosman, D.J. Purification, properties, kinetics, and mechanism of beta-N-acetylglucosaminidase from Aspergillus niger (1980), J. Biol. Chem., 255, 11861-11869.
[Yem 1976] Yem, D.W.; Wu, H.C. Purification and properties of beta-N-acetylglucosaminidase from Escherichia coli (1976), J. Bacteriol., 125, 324-331.
[Dimond 1974] Dimond, R.L.; Loomis, W.F. Vegetative isozyme of N-acetylglucosaminidase in Dictyostelium discoideum (1974), J. Biol. Chem., 249, 5628-5632.
[Reyes 1973] Reyes, F.; Byrde, R.J. Partial purification and properties of a beta-N-acetylglucosaminidase from the fungus Sclerotina fructigena (1973), Biochem. J., 131, 381-388.
[Verpoorte 1972] Verpoorte, J.A. Purification of two beta-N-acetyl-D-glucosaminidases from beef spleen (1972), J. Biol. Chem., 247, 4787-4793.
[Woollen 1961] Woollen, J.W.; Heymorth, R.; Walker, P.G. Studies on glucosaminidases. 3. Testicular N-acetyl-beta-D-glucosaminidase and N-acetyl-beta-D-galactosaminidase (1961), Biochem. J., 78, 111-116.
[Moon 2002] Moon, J.K.; Han, B.K.; Jo, D.H. Purification and characterization of a N-acetyl-beta-D-hexosaminidase from broiler serum (2002), Adv. Chitin Sci., 6, 271-272.
[Jin 2002] Jin, Y.L.; Jo, Y.Y.; Kim, K.Y.; Shim, J.H.; Kim, Y.W.; Park, R.D. Purification and characterization of beta-N-acetylhexosaminidase from rice seeds (2002), J. Biochem. Mol. Biol., 35, 313-319.
[Jagadeesh 2002] Jagadeesh, B.H.; Prabha, T.N. beta-Hexosaminidase, an enzyme from ripening bell capsicum (Capsicum annuum var variata) (2002), Phytochemistry, 61, 295-300.
[Nieder 2004] Nieder, V.; Kutzer, M.; Kren, V.; Gallego, R.G.; Kamerling, J.P.; Elling, L. Screening and characterization of beta-N-acetylhexosaminidases for the synthesis of nucleotide-activated disaccharides (2004), Enzyme Microb. Technol., 34, 407-414.
[Mayer 2006] Mayer, C.; Vocadlo, D.J.; Mah, M.; Rupitz, K.; Stoll, D.; Warren, R.A.; Withers, S.G. Characterization of a beta-N-acetylhexosaminidase and a beta-N-acetylglucosaminidase/beta-glucosidase from Cellulomonas fimi (2006), FEBS J., 273, 2929-2941.
[Tomiya 2006] Tomiya, N.; Narang, S.; Park, J.; Abdul-Rahman, B.; Choi, O.; Singh, S.; Hiratake, J.; Sakata, S.; Betenbaugh, M.J.; Palter, K.B.; Lee, Y.C. Purification, characterization, and cloning of a spodoptera frugiperda SF9 beta-N-acetylhexosaminidase that hydrolyzes terminal N-acetylglucosamine on N-glycan core (2006), J. Biol. Chem., 281, 19545-19560.
[Bruce 2006] Bruce, A.F.; Gounaris, K. Characterisation of a secreted N-acetyl-beta-hexosaminidase from Trichinella spiralis (2006), Mol. Biochem. Parasitol., 145, 84-93.
[Andersson 2006] Andersson, S.V.; Edman, M.C.; Bekmezian, A.; Holmberg, J.; Mircheff, A.K.; Gierow, J.P. Characterization of beta-hexosaminidase secretion in rabbit lacrimal gland (2006), Exp. Eye Res., 83, 1081-1088.
[Manuel 2007] Manuel, S.G.; Ragunath, C.; Sait, H.B.; Izano, E.A.; Kaplan, J.B.; Ramasubbu, N. Role of active-site residues of dispersin B, a biofilm-releasing beta-hexosaminidase from a periodontal pathogen, in substrate hydrolysis (2007), FEBS J., 274, 5987-5999.
[Jagadeesh 2006] Jagadeesh, B.H.; Prabha, T.N.; Srinivasan, K. Multiple forms of beta-hexosaminidase in ripening tomato (Lycopersicum esculentum L.) (2006), Indian J. Plant Physiol., 11, 13-19.
[Strasser 2007] Strasser, R.; Bondili, J.S.; Schoberer, J.; Svoboda, B.; Liebminger, E.; Gloessl, J.; Altmann, F.; Steinkellner, H.; Mach, L. Enzymatic properties and subcellular localization of Arabidopsis beta-N-acetylhexosaminidases (2007), Plant Physiol., 145, 5-16.
[Souza 2008] Souza, D.S.; Grossi-de-Sa, M.F.; Silva, L.P.; Franco, O.L.; Gomes-Junior, J.E.; Oliveira, G.R.; Rocha, T.L.; Magalhaes, C.P.; Marra, B.M.; Grossi-de-Sa, M.; Romano, E.; de Sa, C.M.; Kombrink, E.; Jimenez, A.V.; Abreu, L.R. Identification of a novel beta-N-acetylhexosaminidase (Pcb-NAHA1) from marine Zoanthid Palythoa caribaeorum (Cnidaria, Anthozoa, Zoanthidea) (2008), Protein Expr. Purif., 58, 61-69.
[Lan 2008] Lan, X.; Zhang, X.; Kodaira, R.; Zhou, Z.; Shimosaka, M. Gene cloning, expression, and characterization of a second beta-N-acetylglucosaminidase from the chitinolytic bacterium Aeromonas hydrophila strain SUWA-9 (2008), Biosci. Biotechnol. Biochem., 72, 492-498.
[Loft 2009] Loft, K.J.; Bojarova, P.; Slamova, K.; Kren, V.; Williams, S.J. Synthesis of sulfated glucosaminides for profiling substrate specificities of sulfatases and fungal beta-N-acetylhexosaminidases (2009), ChemBioChem, 10, 565-576.
[Yang 2008] Yang, Q.; Liu, T.; Liu, F.; Qu, M.; Qian, X. A novel beta-N-acetyl-D-hexosaminidase from the insect Ostrinia furnacalis (Guenee) (2008), FEBS J., 275, 5690-5702.
[Macauley 2005] Macauley, M.S.; Whitworth, G.E.; Debowski, A.W.; Chin, D.; Vocadlo, D.J. O-GlcNAcase uses substrate-assisted catalysis: kinetic analysis and development of highly selective mechanism-inspired inhibitors (2005), J. Biol. Chem., 280, 25313-25322.
[Choi 2009] Choi, K.H.; Seo, J.Y.; Park, K.M.; Park, C.S.; Cha, J. Characterization of glycosyl hydrolase family 3 beta-N-acetylglucosaminidases from Thermotoga maritima and Thermotoga neapolitana (2009), J. Biosci. Bioeng., 108, 455-459.
[Ryslava 2011] Ryslava, H.; Kalendova, A.; Doubnerova, V.; Skocdopol, P.; Kumar, V.; Kukacka, Z.; Pompach, P.; Vanek, O.; Slamova, K.; Bojarova, P.; Kulik, N.; Ettrich, R.; Kren, V.; Bezouska, K. Enzymatic characterization and molecular modeling of an evolutionarily interesting fungal beta-N-acetylhexosaminidase (2011), FEBS J., 278, 2469-2484.
[Liu 2011] Liu, T.; Zhang, H.; Liu, F.; Wu, Q.; Shen, X.; Yang, Q. Structural determinants of an insect beta-N-Acetyl-D-hexosaminidase specialized as a chitinolytic enzyme (2011), J. Biol. Chem., 286, 4049-4058.
[Jiang 2011] Jiang, Y.L.; Yu, W.L.; Zhang, J.W.; Frolet, C.; Di Guilmi, A.M.; Zhou, C.Z.; Vernet, T.; Chen, Y. Structural basis for the substrate specificity of a novel {beta}-N-acetyl-hexosaminidase StrH from Streptococcus pneumoniae R6 (2011), J. Biol. Chem., 286, 43004-43012.
[Ferrara 2014] Ferrara, M.C.; Cobucci-Ponzano, B.; Carpentieri, A.; Henrissat, B.; Rossi, M.; Amoresano, A.; Moracci, M. The identification and molecular characterization of the first archaeal bifunctional exo-beta-glucosidase/N-acetyl-beta-glucosaminidase demonstrate that family GH116 is made of three functionally distinct subfamilies (2014), Biochim. Biophys. Acta, 1840, 367-377.
[Nguyen 2012] Nguyen, H.A.; Nguyen, T.H.; K?en, V.; Eijsink, V.G.; Haltrich, D.; Peterbauer, C.K. Heterologous expression and characterization of an N-acetyl-beta-D-hexosaminidase from Lactococcus lactis ssp. lactis IL1403 (2012), J. Agric. Food Chem., 60, 3275-3281.
[Bojarova 2019] Bojarova, P.; Kulik, N.; Slamova, K.; Hubalek, M.; Kotik, M.; Cvacka, J.; Pelantova, H.; Kren, V. Selective beta-N-acetylhexosaminidase from Aspergillus versicolor-a tool for producing bioactive carbohydrates (2019), Appl. Microbiol. Biotechnol., 103, 1737-1753 .
[Alteen 2016] Alteen, M.G.; Oehler, V.; Nemcovicova, I.; Wilson, I.B.; Vocadlo, D.J.; Gloster, T.M. Mechanism of human nucleocytoplasmic hexosaminidase D (2016), Biochemistry, 55, 2735-2747 .
[Wang 2018] Wang, M.; Zhang, X.Y.; Guo, R.R.; Cai, Z.P.; Hu, X.C.; Chen, H.; Wei, S.; Voglmeir, J.; Liu, L. Cloning, purification and biochemical characterization of two beta-N-acetylhexosaminidases from the mucin-degrading gut bacterium Akkermansia muciniphila (2018), Carbohydr. Res., 457, 1-7 .
[Jamek 2018] Jamek, S.B.; Muschiol, J.; Holck, J.; Zeuner, B.; Busk, P.K.; Mikkelsen, J.D.; Meyer, A.S. Loop protein engineering for improved transglycosylation activity of a beta-N-acetylhexosaminidase (2018), ChemBioChem, 19, 1858-1865 .
[Wang 2019] Wang, M.; Zheng, F.; Wang, T.; Lyu, Y.M.; Alteen, M.G.; Cai, Z.P.; Cui, Z.L.; Liu, L.; Voglmeir, J. Characterization of Stackebrandtia nassauensis GH 20 beta-hexosaminidase, a versatile biocatalyst for chitobiose degradation (2019), Int. J. Mol. Sci., 20, 1243 .